DEFA1 (Homo sapiens): relations recorded in Comparative Toxicogenomics Database
This database curates links between chemicals and genes. Its gene-to-gene pairs are inferred by rule, often only because both genes are linked to the same chemical, so the cited papers may not show a direct effect.

DEFA1 changes the state of AKT1; COL1A1; CTNNB1; GSK3B.
DEFA1 controls expression of COL1A1.
DEFA1 is affected by Arsenic Trioxide [PMID 15070760, 15761015]; LY294002 [PMID 19814765]; SB 203580 [PMID 19814765]; aflatoxin B1 [PMID 27153756]; all-trans-retinoic acid [PMID 16140955, 17218384]; irinotecan [PMID 15956246]; mifepristone [PMID 17701593]; progesterone [PMID 17701593]; quercetin [PMID 19814765]; valproic acid [PMID 29154799].